Ligand: telaprevir
Type: synthetic organic

Targets:
1. Cathepsin A [CTSA] (inhibitor, inhibition, selective; pIC50 7.0; human)
2. chymotrypsin like elastase 1 [CELA1] (inhibitor, inhibition; pIC50 7.5; human; PMID 19841155)
3. CoV 3C-like (main) protease (inhibitor, inhibition; pIC50 4.9; sars-cov-2; PMID 33373194)